# rpsLG-fusA-tufA

Organism: Escherichia coli K-12 MG1655
Source: RegulonDB 14.5
Location: 3470145-3474552, reverse strand
Promoter sequences: the transcription start is the capital letter

Genes in order:
1. rpsL (b3342): 30S ribosomal subunit protein S12
2. rpsG (b3341): 30S ribosomal subunit protein S7
3. fusA (b3340): elongation factor G
4. tufA (b3339): translation elongation factor Tu 1

Transcription units:
- tufA, from promoter tufAp1 (sigma70), start -395 from tufA, sequence tctgcacttcggttcttaccatgacgttgactcctctgaactggcgtttaaactggctgcTtctatcgcctttaaagaagg. Strong evidence, PMID 2207161.
- tufA, from promoter tufAp2 (sigma70), start -254 from tufA, sequence ggaagagaacaccggtgacgttatcggtgacttgagccgtcgtcgtggtatgctcaaaggTcaggaatctgaagttactgg. Strong evidence, PMID 2207161.
- fusA, tufA, from promoter fusAp (sigma24), start -171 from fusA, sequence gataaatccatggctctgcgcctggcgaacgaactttctgatgctgcagaaaacaaaggtActgcagttaagaaacgtgaa. Weak evidence, PMID 12754220.
- rpsL, rpsG, fusA, tufA, from promoter rpsLp, start -69 from rpsL, sequence gtgatggcgggatcgttgtatatttcttgacaccttttcggcatcgccctaaaattcggcGtcctcatattgtgtgaggac; repressed by DksA-ppGpp, RpsG. Unrated evidence, PMID 151587, 1398129, 7507167, 12754220.
